Network: HCV NS5A to RAS-ERK signaling pathway
KEGG network element N00274, Homo sapiens
Type: Pathogen

[Definition]
NS5A -| GRB2

[Steps]
1) NS5A inhibits GRB2.

[Perturbants]
* K22275 (NS5A)  NS5A; HCV non-structural protein 5A

[Genes]
* GRB2; growth factor receptor bound protein 2 (GeneID 2885)

[Network maps]
* Hepatocellular carcinoma (nt06263)
* ERK signaling (cancer) (nt06210)
* Hepatitis C virus (HCV) (nt06163)

[Pathways]
* Hepatitis C (hsa05160)

[Diseases]
* Hepatocellular carcinoma (H00048)

[References]
* Tan SL et al. NS5A, a nonstructural protein of hepatitis C virus, binds growth factor receptor-bound protein 2 adaptor protein in a Src homology 3 domain/ligand-dependent manner and perturbs mitogenic signaling. Proc Natl Acad Sci U S A 96:5533-8 (1999) doi:10.1073/pnas.96.10.5533
* Panteva M et al. Hepatitis viruses and the MAPK pathway: is this a survival strategy? Virus Res 92:131-40 (2003) doi:10.1016/S0168-1702(02)00356-8
* Hassan M et al. Hepatitis C virus-host interactions: Etiopathogenesis and therapeutic strategies. World J Exp Med 2:7-25 (2012) doi:10.5493/wjem.v2.i2.7
* Macdonald A and Harris M. Hepatitis C virus NS5A: tales of a promiscuous protein. J Gen Virol 85:2485-502 (2004) doi:10.1099/vir.0.80204-0
